# uric acid permease
KEGG ortholog K16170
Symbol: pucJ, pucK

## Functional classification
- KEGG Orthology (KO) > Brite Hierarchies > Protein families: signaling and cellular processes > Transporters
- Transporters > Other transporters > Electrochemical potential-driven transporters

## Genes in model organisms
- Bacillus subtilis subsp. subtilis 168: pucJ, pucK

## Cross-references
- COG: COG2233
- TC: 2.A.40.3.2 2.A.40.3.4

## References
- Schultz AC et al. Functional analysis of 14 genes that constitute the purine catabolic pathway in Bacillus subtilis and evidence for a novel regulon controlled by the PucR transcription activator. J Bacteriol 183:3293-302 (2001) PMID:11344136
